A KEGG ortholog group

[Diseases]
* Prader-Willi syndrome (H00478)

[Functional classification]
* KEGG Orthology (KO) > Not Included in Pathway or Brite > Unclassified: signaling and cellular processes > Signaling proteins

This ortholog is necdin.
KEGG ortholog K19482
Symbol: NDN

[Genes in model organisms]
* Homo sapiens (human): NDN
* Mus musculus (house mouse): Ndn
* Rattus norvegicus (rat): Ndn

[References]
* Lafontaine J et al. Necdin modulates proliferative cell survival of human cells in response to radiation-induced genotoxic stress. BMC Cancer 12:234 (2012) doi:10.1186/1471-2407-12-234
* Taniura H et al. Necdin, a postmitotic neuron-specific growth suppressor, interacts with viral transforming proteins and cellular transcription factor E2F1. J Biol Chem 273:720-8 (1998) PMID:9422723
